A KEGG ortholog group

[Pathways]
  Protein processing in endoplasmic reticulum (map04141)

[Functional classification]
  KEGG Orthology (KO) > Brite Hierarchies > Protein families: genetic information processing > Membrane trafficking
  Membrane trafficking > Endoplasmic reticulum (ER) - Golgi transport > Forward pathways > PDI family proteins

The ortholog described above: endoplasmic reticulum protein 29
KEGG ortholog K09586
Symbol: ERP29

[Genes in model organisms]
  Homo sapiens (human): ERP29
  Mus musculus (house mouse): Erp29
  Drosophila melanogaster (fruit fly): wbl
  Rattus norvegicus (rat): Erp29

[References]
  Rainey-Barger EK et al. Dimerization of ERp29, a PDI-like protein, is essential for its diverse functions. Mol Biol Cell 18:1253-60 (2007) doi:10.1091/mbc.E06-11-1004
  Sen J et al. Windbeutel is required for function and correct subcellular localization of the Drosophila patterning protein Pipe. Development 127:5541-50 (2000)
